Transport in Thermotoga maritima MSB8
Subsystem of Published model T_Maritima, a genome-scale metabolic model of Thermotoga maritima MSB8. It holds 52 reactions and 105 genes.
The model file names no subsystems; reactions are grouped by the subsystem or pathway that their identifiers have in BiGG, VMH, KEGG or MetaCyc, so a group may be only a fragment of its pathway.

reaction | equation | compartment | EC | gene rule | PMID
ALAabc: L-alanine transport via ABC system | L-Alanine [extracellular] + ATP [cytoplasm] + H2O [cytoplasm] => ADP [cytoplasm] + L-Alanine [cytoplasm] + H+ [cytoplasm] + Phosphate [cytoplasm] | several | - | TM_1139 and TM_1138 and TM_1136 and TM_1135 and TM_1137 | -
ARBabc: L-arabinose transport via ABC system | L-Arabinose [extracellular] + ATP [cytoplasm] + H2O [cytoplasm] => ADP [cytoplasm] + L-Arabinose [cytoplasm] + H+ [cytoplasm] + Phosphate [cytoplasm] | several | 3.6.3.17 | - | -
ATPS1: H+-exporting ATPase | ATP [cytoplasm] + H2O [cytoplasm] + H+ [cytoplasm] => ADP [cytoplasm] + 2 H+ [extracellular] + Phosphate [cytoplasm] | several | 3.6.3.6 | TM_1612 and TM_1616 and TM_1609 and TM_1610 and TM_1615 and TM_1614 and TM_1611 and TM_1613 | -
CEL6abc: oligo-cellulose (6) transport via ABC system | ATP [cytoplasm] + cellulose (n=6 repeating units) [extracellular] + H2O [cytoplasm] => ADP [cytoplasm] + cellulose (n=6 repeating units) [cytoplasm] + H+ [cytoplasm] + Phosphate [cytoplasm] | several | - | TM_1226 and TM_1222 and TM_1221 and TM_1220 and TM_1219 | -
CELLBabc: Cellobiose transport via ATP transporter | ATP [cytoplasm] + cellobiose [extracellular] + H2O [cytoplasm] => ADP [cytoplasm] + cellobiose [cytoplasm] + H+ [cytoplasm] + Phosphate [cytoplasm] | several | - | (TM_0031 and TM_0030 and TM_0029 and TM_0028 and TM_0027) or (TM_1226 and TM_1222 and TM_1221 and TM_1220 and TM_1219) | -
CELabc: oligo-cellulose transport via ABC system | ATP [cytoplasm] + cellulose (n=4 repeating units) [extracellular] + H2O [cytoplasm] => ADP [cytoplasm] + cellulose (n=4 repeating units) [cytoplasm] + H+ [cytoplasm] + Phosphate [cytoplasm] | several | - | TM_1226 and TM_1222 and TM_1221 and TM_1220 and TM_1219 | -
CSNt2: cytosine transport in via proton symport | Cytosine [extracellular] + H+ [extracellular] => Cytosine [cytoplasm] + H+ [cytoplasm] | several | - | - | -
FE3abc: iron (III) transport via ABC system | ATP [cytoplasm] + Fe3+ [extracellular] + H2O [cytoplasm] => ADP [cytoplasm] + Fe3+ [cytoplasm] + H+ [cytoplasm] + Phosphate [cytoplasm] | several | 3.6.3.30 | (TM_0191 and TM_0189 and TM_0190) or (TM_0078 and TM_0080 and TM_0079) | -
FRUabc: Fructose transport via ATP transporter | ATP [cytoplasm] + D-Fructose [extracellular] + H2O [cytoplasm] => ADP [cytoplasm] + D-Fructose [cytoplasm] + H+ [cytoplasm] + Phosphate [cytoplasm] | several | - | - | -
GALMAN4abc: galactomannan transport via ABC system | ATP [cytoplasm] + galactomannan(n=4 repeat units mannose, alpha-1,4 man) [extracellular] + H2O [cytoplasm] => ADP [cytoplasm] + galactomannan(n=4 repeat units mannose, alpha-1,4 man) [cytoplasm] + H+ [cytoplasm] + Phosphate [cytoplasm] | several | - | TM_1746 and TM_1747 and TM_1748 and TM_1749 and TM_1750 | -
GALMAN6abc: galactomannan transport via ABC system | ATP [cytoplasm] + galactomannan(n=6 repeat units mannose, alpha-1,4 man) [extracellular] + H2O [cytoplasm] => ADP [cytoplasm] + galactomannan(n=6 repeat units mannose, alpha-1,4 man) [cytoplasm] + H+ [cytoplasm] + Phosphate [cytoplasm] | several | - | TM_1746 and TM_1747 and TM_1748 and TM_1749 and TM_1750 | -
GALabc: D-galactose transport via ABC system | ATP [cytoplasm] + D-Galactose [extracellular] + H2O [cytoplasm] => ADP [cytoplasm] + D-Galactose [cytoplasm] + H+ [cytoplasm] + Phosphate [cytoplasm] | several | 3.6.3.17 | TM_1204 and TM_1203 and TM_1202 | -
GLCMAN4abc: glucomannan transport via ABC system | ATP [cytoplasm] + glucomannan (n=4 repeat units, glc beta-1,4 man) [extracellular] + H2O [cytoplasm] => ADP [cytoplasm] + glucomannan (n=4 repeat units, glc beta-1,4 man) [cytoplasm] + H+ [cytoplasm] + Phosphate [cytoplasm] | several | - | TM_1746 and TM_1747 and TM_1748 and TM_1749 and TM_1750 | -
GLCMAN6abc: glucomannan transport via ABC system | ATP [cytoplasm] + glucomannan (n=6 repeat units, glc beta-1,4 man) [extracellular] + H2O [cytoplasm] => ADP [cytoplasm] + glucomannan (n=6 repeat units, glc beta-1,4 man) [cytoplasm] + H+ [cytoplasm] + Phosphate [cytoplasm] | several | - | TM_1746 and TM_1747 and TM_1748 and TM_1749 and TM_1750 | -
GLCabc: D-glucose transport via ABC system | ATP [cytoplasm] + D-Glucose [extracellular] + H2O [cytoplasm] => ADP [cytoplasm] + D-Glucose [cytoplasm] + H+ [cytoplasm] + Phosphate [cytoplasm] | several | 3.6.3.17 | TM_1204 and TM_1203 and TM_1202 | -
GLUCAN2abc: glucan transport via ATP transporter | ATP [cytoplasm] + beta-1,3/1,4-glucan (Barley, n=6, Glc beta1->3,4 Glc) [extracellular] + H2O [cytoplasm] => ADP [cytoplasm] + beta-1,3/1,4-glucan (Barley, n=6, Glc beta1->3,4 Glc) [cytoplasm] + H+ [cytoplasm] + Phosphate [cytoplasm] | several | - | TM_0300 and TM_0301 and TM_0302 and TM_0303 and TM_0304 | -
GLUCANabc: glucan transport via ATP transporter | ATP [cytoplasm] + beta-1,3/1,4-glucan (Barley, n=4, Glc beta1->3,4 Glc) [extracellular] + H2O [cytoplasm] => ADP [cytoplasm] + beta-1,3/1,4-glucan (Barley, n=4, Glc beta1->3,4 Glc) [cytoplasm] + H+ [cytoplasm] + Phosphate [cytoplasm] | several | - | TM_0300 and TM_0301 and TM_0302 and TM_0303 and TM_0304 | -
GLYC3Pabc: sn-Glycerol 3-phosphate transport via ABC system | ATP [cytoplasm] + Glycerol 3-phosphate [extracellular] + H2O [cytoplasm] => ADP [cytoplasm] + Glycerol 3-phosphate [cytoplasm] + H+ [cytoplasm] + Phosphate [cytoplasm] | several | 3.6.3.20 | TM_1121 and TM_1120 and TM_1122 | -
GLYCt1: glycerol transport via uniport (facilitated diffusion) | Glycerol [extracellular] => Glycerol [cytoplasm] | several | - | TM_1429 | -
H2td: hydrogen transport | H2 [cytoplasm] <=> H2 [extracellular] | several | - | - | -
HCO3abc: bicarbonate transport via ABC | ATP [cytoplasm] + H2O [cytoplasm] + Bicarbonate [extracellular] => ADP [cytoplasm] + H+ [cytoplasm] + Bicarbonate [cytoplasm] + Phosphate [cytoplasm] | several | - | TM_0202 and TM_0204 and TM_0203 | -
ILEabc: L-isoleucine transport via ABC system | ATP [cytoplasm] + H2O [cytoplasm] + L-Isoleucine [extracellular] => ADP [cytoplasm] + H+ [cytoplasm] + L-Isoleucine [cytoplasm] + Phosphate [cytoplasm] | several | - | TM_1139 and TM_1138 and TM_1136 and TM_1135 and TM_1137 | -
INSTabc: inositol transport in via ABC transport | ATP [cytoplasm] + H2O [cytoplasm] + myo-Inositol [extracellular] => ADP [cytoplasm] + H+ [cytoplasm] + myo-Inositol [cytoplasm] + Phosphate [cytoplasm] | several | - | TM_0418 and TM_0419 and TM_0420 and TM_0421 | -
LCTSabc: lactose transport via ABC system (import) | ATP [cytoplasm] + H2O [cytoplasm] + Lactose [extracellular] => ADP [cytoplasm] + H+ [cytoplasm] + Lactose [cytoplasm] + Phosphate [cytoplasm] | several | - | TM_1194 and TM_1196 and TM_1197 and TM_1198 and TM_1199 | -
LEUabc: L-leucine transport via ABC system | ATP [cytoplasm] + H2O [cytoplasm] + L-Leucine [extracellular] => ADP [cytoplasm] + H+ [cytoplasm] + L-Leucine [cytoplasm] + Phosphate [cytoplasm] | several | - | TM_1139 and TM_1138 and TM_1136 and TM_1135 and TM_1137 | -
LMN2abc: Laminoribiose transport via ABC-transporter | ATP [cytoplasm] + H2O [cytoplasm] + Laminaribiose [extracellular] => ADP [cytoplasm] + H+ [cytoplasm] + Laminaribiose [cytoplasm] + Phosphate [cytoplasm] | several | - | (TM_0031 and TM_0030 and TM_0029 and TM_0028 and TM_0027) or (TM_1204 and TM_1203 and TM_1202) | -
MALTTRabc: Maltotriose transport via ABC system | ATP [cytoplasm] + H2O [cytoplasm] + Maltotriose [extracellular] => ADP [cytoplasm] + H+ [cytoplasm] + Maltotriose [cytoplasm] + Phosphate [cytoplasm] | several | 3.6.3 | (TM_1839 and TM_1837 and TM_1836) or (TM_1204 and TM_1203 and TM_1202) | -
MALTabc: maltose transport via ABC system | ATP [cytoplasm] + H2O [cytoplasm] + Maltose [extracellular] => ADP [cytoplasm] + H+ [cytoplasm] + Maltose [cytoplasm] + Phosphate [cytoplasm] | several | 3.6.3.19 | (TM_1204 and TM_1203 and TM_1202) or (TM_1839 and TM_1837 and TM_1836) | -
MANBabc: mannobiose transport via ABC transporter | ATP [cytoplasm] + H2O [cytoplasm] + Mannobiose (beta-1,4) [extracellular] => ADP [cytoplasm] + H+ [cytoplasm] + Mannobiose (beta-1,4) [cytoplasm] + Phosphate [cytoplasm] | several | - | (TM_1223 and TM_1222 and TM_1221 and TM_1220 and TM_1219) or (TM_1226 and TM_1222 and TM_1221 and TM_1220 and TM_1219) | -
MANTRabc: mannotriose transport via ABC transporter | ATP [cytoplasm] + H2O [cytoplasm] + mannotriose (beta-1,4) [extracellular] => ADP [cytoplasm] + H+ [cytoplasm] + mannotriose (beta-1,4) [cytoplasm] + Phosphate [cytoplasm] | several | - | TM_1226 and TM_1222 and TM_1221 and TM_1220 and TM_1219 | -
MANTTRabc: mannotetraose transport via ABC transporter | ATP [cytoplasm] + H2O [cytoplasm] + mannotetraose [extracellular] => ADP [cytoplasm] + H+ [cytoplasm] + mannotetraose [cytoplasm] + Phosphate [cytoplasm] | several | - | TM_1226 and TM_1222 and TM_1221 and TM_1220 and TM_1219 | -
MANabc: mannose transport via ABC transporter | ATP [cytoplasm] + H2O [cytoplasm] + D-Mannose [extracellular] => ADP [cytoplasm] + H+ [cytoplasm] + D-Mannose [cytoplasm] + Phosphate [cytoplasm] | several | - | - | -
MELIBabc: melibiose transport via ABC system (import) | ATP [cytoplasm] + H2O [cytoplasm] + Melibiose [extracellular] => ADP [cytoplasm] + H+ [cytoplasm] + Melibiose [cytoplasm] + Phosphate [cytoplasm] | several | - | TM_1204 and TM_1203 and TM_1202 | -
MGt5: magnesium transport in/out via permease (no H+) | magnesium [cytoplasm] <=> magnesium [extracellular] | several | - | TM_1161 or TM_0561 | -
NADPDH1: NADPH:flavin oxidoreductase | FAD [cytoplasm] + 3 H+ [cytoplasm] + NADPH [cytoplasm] => FADH2 [cytoplasm] + 2 H+ [extracellular] + NADP+ [cytoplasm] | several | - | TM_0428 and TM_0427 | -
NAti: sodium transport (uniport) | Sodium [extracellular] => Sodium [cytoplasm] | several | - | TM_1088 and TM_1089 | -
PIabc: phosphate transport via ABC system | ATP [cytoplasm] + H2O [cytoplasm] + Phosphate [extracellular] => ADP [cytoplasm] + H+ [cytoplasm] + 2 Phosphate [cytoplasm] | several | 3.6.3.27 | TM_1262 and TM_1261 and TM_1263 and TM_1264 | -
PIt2: phosphate transport in via proton symport | H+ [extracellular] + Phosphate [extracellular] => H+ [cytoplasm] + Phosphate [cytoplasm] | several | - | TM_0261 or TM_0917 | -
PPA_1: inorganic diphosphatase (one proton translocation) | H2O [cytoplasm] + Diphosphate [cytoplasm] => H+ [extracellular] + 2 Phosphate [cytoplasm] | several | 3.6.1.1 | TM_0174 | -
PTRCabc: putrescine transport via ABC system | ATP [cytoplasm] + H2O [cytoplasm] + Putrescine [extracellular] => ADP [cytoplasm] + H+ [cytoplasm] + Phosphate [cytoplasm] + Putrescine [cytoplasm] | several | 3.6.3.31 | TM_1376 and TM_1377 and TM_1378 and TM_1375 | -
RIBabc: D-ribose transport via ABC system | ATP [cytoplasm] + H2O [cytoplasm] + D-Ribose [extracellular] => ADP [cytoplasm] + H+ [cytoplasm] + Phosphate [cytoplasm] + D-Ribose [cytoplasm] | several | 3.6.3.17 | TM_0956 and TM_0958 and TM_0955 and TM_0959 | -
RMNabc: L-rhamnose transport (ATP-dependent) | ATP [cytoplasm] + H2O [cytoplasm] + L-Rhamnose [extracellular] => ADP [cytoplasm] + H+ [cytoplasm] + Phosphate [cytoplasm] + L-Rhamnose [cytoplasm] | several | - | TM_1067 and TM_1066 and TM_1065 and TM_1064 and TM_1063 | -
SPMDabc: spermidine transport via ABC system | ATP [cytoplasm] + H2O [cytoplasm] + Spermidine [extracellular] => ADP [cytoplasm] + H+ [cytoplasm] + Phosphate [cytoplasm] + Spermidine [cytoplasm] | several | 3.6.3.31 | TM_1376 and TM_1377 and TM_1378 and TM_1375 | -
St: sulfur diffusion | Sulfur [extracellular] <=> Sulfur [cytoplasm] | several | - | S_0001 | -
TREabc: trehalose  transport via ABC system | ATP [cytoplasm] + H2O [cytoplasm] + Trehalose [extracellular] => ADP [cytoplasm] + H+ [cytoplasm] + Phosphate [cytoplasm] + Trehalose [cytoplasm] | several | - | TM_1839 and TM_1837 and TM_1836 | -
VALabc: L-valine transport via ABC system | ATP [cytoplasm] + H2O [cytoplasm] + L-Valine [extracellular] => ADP [cytoplasm] + H+ [cytoplasm] + Phosphate [cytoplasm] + L-Valine [cytoplasm] | several | - | TM_1139 and TM_1138 and TM_1136 and TM_1135 and TM_1137 | -
XANt2: xanthine transport in via proton symport | H+ [extracellular] + Xanthine [extracellular] => H+ [cytoplasm] + Xanthine [cytoplasm] | several | - | - | -
XYL3abc: Xylotriose ABC transport | ATP [cytoplasm] + H2O [cytoplasm] + xylotriose [extracellular] => ADP [cytoplasm] + H+ [cytoplasm] + Phosphate [cytoplasm] + xylotriose [cytoplasm] | several | - | TM_0071 and TM_0072 and TM_0073 and TM_0074 and TM_0075 | -
XYLANabc: oligo-xylan ABC transport | ATP [cytoplasm] + H2O [cytoplasm] + Xylan (4 backbone units, 1 glcur side chain) [extracellular] => ADP [cytoplasm] + H+ [cytoplasm] + Phosphate [cytoplasm] + Xylan (4 backbone units, 1 glcur side chain) [cytoplasm] | several | - | (TM_0071 and TM_0072 and TM_0073 and TM_0074 and TM_0075) or (TM_0060 and TM_0056 and TM_0057 and TM_0058 and TM_0059) | -
XYLBabc: Xylobiose ABC transport | ATP [cytoplasm] + H2O [cytoplasm] + Xylobiose [extracellular] => ADP [cytoplasm] + H+ [cytoplasm] + Phosphate [cytoplasm] + Xylobiose [cytoplasm] | several | - | TM_0071 and TM_0072 and TM_0073 and TM_0074 and TM_0075 | -
XYLabc: D-xylose transport via ABC system | ATP [cytoplasm] + H2O [cytoplasm] + D-Xylose [extracellular] => ADP [cytoplasm] + H+ [cytoplasm] + Phosphate [cytoplasm] + D-Xylose [cytoplasm] | several | - | (TM_0112 and TM_0114 and TM_0115) or (TM_0071 and TM_0072 and TM_0073 and TM_0074 and TM_0075) or (TM_0060 and TM_0056 and TM_0057 and TM_0058 and TM_0059) | -
ZNabc: zinc transport via ABC system | ATP [cytoplasm] + H2O [cytoplasm] + Zinc [extracellular] => ADP [cytoplasm] + H+ [cytoplasm] + Phosphate [cytoplasm] + Zinc [cytoplasm] | several | 3.6.3.5 | TM_0123 and TM_0125 and TM_0124 | -

Genes: TM_1139, TM_1138, TM_1136, TM_1135, TM_1137, TM_1612, TM_1616, TM_1609, TM_1610, TM_1615, TM_1614, TM_1611, TM_1613, TM_1226, TM_1222, TM_1221, TM_1220, TM_1219, TM_0031, TM_0030, TM_0029, TM_0028, TM_0027, TM_0191, TM_0189, TM_0190, TM_0078, TM_0080, TM_0079, TM_1746, TM_1747, TM_1748, TM_1749, TM_1750, TM_1204, TM_1203, TM_1202, TM_0300, TM_0301, TM_0302, TM_0303, TM_0304, TM_1121, TM_1120, TM_1122, TM_1429, TM_0202, TM_0204, TM_0203, TM_0418, TM_0419, TM_0420, TM_0421, TM_1194, TM_1196, TM_1197, TM_1198, TM_1199, TM_1839, TM_1837, TM_1836, TM_1223, TM_1161, TM_0561, TM_0428, TM_0427, TM_1088, TM_1089, TM_1262, TM_1261, TM_1263, TM_1264, TM_0261, TM_0917, TM_0174, TM_1376, TM_1377, TM_1378, TM_1375, TM_0956, TM_0958, TM_0955, TM_0959, TM_1067, TM_1066, TM_1065, TM_1064, TM_1063, S_0001, TM_0071, TM_0072, TM_0073, TM_0074, TM_0075, TM_0060, TM_0056, TM_0057, TM_0058, TM_0059, TM_0112, TM_0114, TM_0115, TM_0123, TM_0125, TM_0124